Text mining of the figure suggests these Homo sapiens genes: EGFR, CBL, IDS

Caption: Upon activation of the EGFR, ubiquitination by Cbl induces EGFR internalization through clathrin-coated vesicles. These vesicles fuse with early endosomes and the EGFR is passed from the Hrs complex to the ESCRT-I, ESCRT-II and ESCRT-III complexes as the endosomes are transformed into multivesicular bodies (MVBs). ESCRT-III promotes EGFR deubiquitination and entry into the internal vesicles of MVBs; fusion of MVBs with lysosomes results in EGFR degradation. Sprouty prevents the EGFR from progressing into late endosomes. We propose that Mop is required for EGFR progression through the endocytic pathway, perhaps through its effect on Hrs. This progression may allow the EGFR to encounter critical downstream components located on late endosomes (X), or to be recycled to the plasma membrane to prolong signaling. Cleavage of the receptor must occur at a stage after the requirement for mop.
Paper: Myopic acts in the endocytic pathway to enhance signaling by the Drosophila EGF receptor. Grant I. Miura, et al. Development. ;135(11):1913-1922. PMC2413058, F7
Pathway figure: Myopic acts in the endocytic pathway to enhance signaling by the Drosophila EGF receptor
